3,3,5-trimethylcyclohexanone
Homo sapiens, Comparative Toxicogenomics Database, MeSH C438457

Interactions in context:
- 3,3,5-trimethylcyclohexanone binds to and results in decreased activity of PPARG protein (PMID 27633901)
- 3,3,5-trimethylcyclohexanone binds to and results in decreased activity of THRB protein (PMID 27633901)
